3-oxo-(13Z)-docosenoyl-CoA + CoA = (11Z)-eicosenoyl-CoA + acetyl-CoA
Rhea reaction RHEA:83095

Left side:
- 3-oxo-(13Z)-docosenoyl-CoA [(13Z)-3-oxodocosenoyl-CoA(4−)]: CHEBI:74070; formula C43H70N7O18P3S, charge -4; SMILES CCCCCCCC/C=C\CCCCCCCCCC(=O)CC(=O)SCCNC(=O)CCNC(=O)[C@H](O)C(C)(C)COP(=O)([O-])OP(=O)([O-])OC[C@H]1O[C@@H](n2cnc3c(N)ncnc32)[C@H](O)[C@@H]1OP(=O)([O-])[O-]
- CoA [coenzyme A(4−)]: CHEBI:57287; formula C21H32N7O16P3S, charge -4; SMILES CC(C)(COP(=O)([O-])OP(=O)([O-])OC[C@H]1O[C@@H](n2cnc3c(N)ncnc32)[C@H](O)[C@@H]1OP(=O)([O-])[O-])[C@@H](O)C(=O)NCCC(=O)NCCS
Right side:
- (11Z)-eicosenoyl-CoA [(11Z)-eicosenoyl-CoA(4−)]: CHEBI:74069; formula C41H68N7O17P3S, charge -4; SMILES CCCCCCCC/C=C\CCCCCCCCCC(=O)SCCNC(=O)CCNC(=O)[C@H](O)C(C)(C)COP(=O)([O-])OP(=O)([O-])OC[C@H]1O[C@@H](n2cnc3c(N)ncnc32)[C@H](O)[C@@H]1OP(=O)([O-])[O-]
- acetyl-CoA [acetyl-CoA(4−)]: CHEBI:57288; formula C23H34N7O17P3S, charge -4; SMILES CC(=O)SCCNC(=O)CCNC(=O)[C@H](O)C(C)(C)COP(=O)([O-])OP(=O)([O-])OC[C@H]1O[C@@H](n2cnc3c(N)ncnc32)[C@H](O)[C@@H]1OP(=O)([O-])[O-]
Reaction SMILES (left to right): CCCCCCCC/C=C\CCCCCCCCCC(=O)CC(=O)SCCNC(=O)CCNC(=O)[C@H](O)C(C)(C)COP(=O)([O-])OP(=O)([O-])OC[C@H]1O[C@@H](N2C=NC3=C2N=CN=C3N)[C@H](O)[C@@H]1OP(=O)([O-])[O-].CC(C)(COP(=O)([O-])OP(=O)([O-])OC[C@H]1O[C@@H](N2C=NC3=C2N=CN=C3N)[C@H](O)[C@@H]1OP(=O)([O-])[O-])[C@@H](O)C(=O)NCCC(=O)NCCS>>CCCCCCCC/C=C\CCCCCCCCCC(=O)SCCNC(=O)CCNC(=O)[C@H](O)C(C)(C)COP(=O)([O-])OP(=O)([O-])OC[C@H]1O[C@@H](N2C=NC3=C2N=CN=C3N)[C@H](O)[C@@H]1OP(=O)([O-])[O-].CC(=O)SCCNC(=O)CCNC(=O)[C@H](O)C(C)(C)COP(=O)([O-])OP(=O)([O-])OC[C@H]1O[C@@H](N2C=NC3=C2N=CN=C3N)[C@H](O)[C@@H]1OP(=O)([O-])[O-]
Status: preliminary, chemically balanced.
Gene Ontology function: GO:0003988 acetyl-CoA C-acyltransferase activity
Comment: Inferred from experimental evidence in parent RHEA:78899.
Specific form of: a long-chain fatty acyl-CoA + acetyl-CoA = a long-chain 3-oxo-fatty acyl-CoA + CoA (RHEA:78899)

Enzymes curated in Swiss-Prot (5 proteins, 3 organisms):
- Homo sapiens (Human): ACAA1, 3-ketoacyl-CoA thiolase, peroxisomal (P09110; physiological direction left-to-right; curator inference; PMID:2882519)
- Mus musculus (Mouse): Acaa1b, 3-ketoacyl-CoA thiolase B, peroxisomal (Q8VCH0; physiological direction left-to-right; by similarity); Acaa1a, 3-ketoacyl-CoA thiolase A, peroxisomal (Q921H8; physiological direction left-to-right; by similarity)
- Rattus norvegicus (Rat): Acaa1b, 3-ketoacyl-CoA thiolase B, peroxisomal (P07871; physiological direction left-to-right; by similarity); Acaa1a, 3-ketoacyl-CoA thiolase A, peroxisomal (P21775; physiological direction left-to-right; by similarity)
